Pathway figure: Signaling pathways in cervical cancer cells and their impact on cellular behavior
Paper: Precision delivery of estrogen receptor antagonists using bioorthogonal chemistry-based intelligent nanocarriers to overcome cervical cancer drug resistance. Xue Yang, et al. Mater Today Bio. 2025 Oct;34(NA). PMC12446764, F2
Possible Homo sapiens genes, matched automatically to the figure's text: APC, CTNNB1, MTOR

Caption: Signaling pathways in cervical cancer cells and their impact on cellular behavior. Note: This figure illustrates two major signaling pathways in cervical cancer cells and their roles in regulating cell proliferation, differentiation, migration, invasion, stemness, EMT, and drug resistance. The left pathway involves ERα, PI3K, AKT, and mTOR, influencing gene transcription and cellular behaviors. The right pathway involves ERα, Ras, Raf, MEK, and ERK, similarly regulating gene transcription and cellular responses. The Wnt/Frizzled/LRP pathway modulates β-catenin stability via Dishevelled, GSK-3β, CK1α, Axin, and APC, thereby affecting gene transcription and cellular behavior. Aberrant activation of these pathways is closely associated with cervical cancer progression
